Reaction: tRNA(Met) (MNXM1091277) + ATP (MNXM3) + L-methionine (MNXM738804) = diphosphate (MNXM11) + AMP (MNXM728294) + L-Methionyl-tRNA (Met) (MNXM741322)
Not balanced or not checked.

The same reaction in each source database:
- Rhea: tRNA(Met) + L-methionine + ATP = L-methionyl-tRNA(Met) + AMP + diphosphate

Names: methionine--tRNA ligase
EC numbers: 6.1.1.10 (methionine--tRNA ligase)
Source identifiers: Rhea 13481
MetaNetX MNXR165600
